Action of Ozone Therapy in Emerging Viral Diseases: Immunomodulatory Effects and Therapeutic Advantages With Reference to SARS-CoV-2
Mechanisms of Action of Ozone Therapy in Emerging Viral Diseases: Immunomodulatory Effects and Therapeutic Advantages With Reference to SARS-CoV-2. Alessandra Cenci, et al. Front Microbiol. 2022;13:871645. PMC9069003, F2

LOPs-dependent activation of lipids-related intracellular pathways. (A) Ozone is highly unstable and reacts in milliseconds with biological fluids by oxidizing lipids producing lipid ozonization products LOPs mechanism of LOPS-mediated immune system activation through the activation of phospholipase-linked pathway. LOPs, in particular 4-HNE, transduce the cell signal by activating phospholipase C (PLC) which hydrolyzes a membrane lipid phosphatidylinositol l-4,5 bisphosphate (PIP2) to produce second messengers, i.e., inositol triphosphate (IP3) and diacylglycerol (DG). IP3 binds to the inositol triphosphate receptor (IP3R) on the endoplasmic reticulum (ER) membrane, resulting in a release of Ca2+ from the ER to the cytosol. Increased levels of Ca2+ in the cytosol activate calcineurin, a Ca+2/calmodulin-dependent phosphatase which acts dephosphorylating the nuclear factors of activated T cells (NFAT) and transports them to the nucleus. Here, NFAT then induces transcription of cytokines, such as IL-2, IL-6, TNF-α, and IFN-γ triggering the first inflammatory response that precedes immunoactivation. In parallel, hydrolysis of PIP2 by PLC results in production of DG, which activates a protein kinase C (PKC) and the mitogen-activated protein kinases (MAPK). The activation of these kinases leads to synthesis and activation of Fos and Jun, the components of the heterodimeric transcription factor activator protein 1 (AP-1). Then, AP-1 complex binds cooperatively with NFAT to composite NFAT:AP-1 sites in the regulatory regions to activate transcription of NFAT target genes, which carry to the synthesis of pro-inflammatory cytokines. (B) Mechanism of LOPS-mediated synthesis of pro-inflammatory mediators through the activation of phospholipase A2-linked pathway. 4-HNE can induce the synthesis of arachidonic acid through the activation of phospholipase A2 (PLA2). Arachidonic acid can be converted in prostaglandins (PGs) and platelet activating factor (PAF) via the activation of cyclooxygenase (COX), or in leukotrienes via the activation of lipoxygenase (LOX). These compounds induce the transcription of the nuclear factor kappa-light-chain-enhancer of activated B cells (NF-kB), whose translocation into the nucleus, allow the further synthesis of the pro-inflammatory COX or cytokines (IL-1β, IL-6, and TNF-α). Part label (A) is modified from https://www.tebu-bio.com/blog/focus-on-the-calcineurin-nfat-pathway/.

Automatic matches of the figure's words to Mus musculus gene names (unchecked): Tnf, Fos, Paf, Lox
